Reaction: alpha-NADP(3-) (MNXM164519) + (S)-2,3,4,5-tetrahydrodipicolinate (MNXM480) = alpha-NADPH (MNXM728807) + (S)-2,3-dihydrodipicolinate (MNXM807)
Not balanced or not checked.
Compounds:
- alpha-NADP(3-) (MNXM164519; chebi:77018), C21H25N7O17P3, charge -3, SMILES NC(=O)C1=CC=C[N+]([C@H]2O[C@H](COP(=O)([O-])OP(=O)([O-])OC[C@H]3O[C@@H](N4C=NC5=C4N=CN=C5N)[C@H](OP(=O)([O-])[O-])[C@@H]3O)[C@@H](O)[C@H]2O)=C1
- (S)-2,3,4,5-tetrahydrodipicolinate (MNXM480; chebi:16845), C7H7NO4, charge -2, SMILES O=C([O-])C1=N[C@H](C(=O)[O-])CCC1
- alpha-NADPH (MNXM728807; sabiorkM:20814), C21H30N7NaO17P3, charge 0, SMILES N=C(O)C1=CN(C2OC(COP(=O)(O)OP(=O)(O)OCC3OC(N4C=NC5=C(N)N=CN=C54)C(O)C3OP(=O)(O)O)C(O)C2O)C=CC1.[Na]
- (S)-2,3-dihydrodipicolinate (MNXM807; chebi:30620), C7H5NO4, charge -2, SMILES O=C([O-])C1=N[C@H](C(=O)[O-])CC=C1

The same reaction in each source database:
- SABIO-RK: H+ + L-2,3-Dihydrodipicolinate + alpha-NADPH = 2,3,4,5-Tetrahydrodipicolinate + alpha-NADP+

Names: 4-hydroxy-tetrahydrodipicolinate reductase
EC numbers: 1.17.1.8 (4-hydroxy-tetrahydrodipicolinate reductase)
Source identifiers: SABIO-RK 15052
MetaNetX MNXR172836
